Automatic matches of the figure's words to Homo sapiens gene names (unchecked): CXCR4, CDH1, EGFR

Caption: Identified downstream targets of YB-1 in gynecological cancer. Abbreviations: YB-1: Y box binding protein 1, HER2: human epidermal growth factor receptor 2, EGFR: epidermal growth factor receptor, CXCR4: chemokine receptor type 4, MDR-1: multidrug resistance mutation 1, AKT: Protein kinase B.
Paper: The Communication between the PI3K/AKT/mTOR Pathway and Y-Box Binding Protein-1 in Gynecological Cancer. Monika Sobočan, et al. Cancers (Basel). 2020 Jan;12(1):205. PMC7017275, Figure 2
Pathway figure: Identified downstream targets of YB-1 in gynecological cancer
